Pathway figure: IFITM3’s mode of action in cancer
Paper: Malignancy and IFITM3: Friend or Foe?. Ushani S. Rajapaksa, et al. Front Oncol. 2020;10:593245. PMC7753217, F2
Text mining of the figure suggests these Homo sapiens genes: IFITM3, STAT3, STAT2, STAT1, CTNNB1, SMAD2, SMAD3, PDK1, SMAD4, MTOR, KLF4, IKZF1, MIR29A

Caption: IFITM3’s mode of action in cancer. TGF- β pathway: IFITM3 stabilizes SMAD4 and SMAD2/3 phosphorylation and increases transcription of downstream oncogenic proteins. In non-canonical TGF-β signaling pathways, IFITM3 is involved in STAT3 signaling and activation of the p38/MAPK pathway, resulting in transcription of downstream oncogenic genes. JAK/STAT pathway: Upon activation of the JAK/STAT pathway following IFN, IFITM3 expression increases and interacts with other protein partners to increase transcription of downstream oncogenic and anti-inflammatory genes. PI3K pathway: IFITM3 interacts with PIP3 and PI3K, modulating PI3K/Akt signaling. Wnt pathway: IFITM3 levels are regulated by β-catenin, secondary to APC gene activation. In addition, KLF4 mediates IFITM3 gene expression via both direct transcriptional inhibition and through attenuating Wnt/β-catenin signaling. The overall outcome of IFITM3 involvement in these various pathways is increased cell growth and proliferation, invasion, and metastasis. Figure created with Biorender.com.
